A KEGG ortholog group

[Diseases]
Bradyopsia (H00973)

[Functional classification]
KEGG Orthology (KO) > Brite Hierarchies > Protein families: signaling and cellular processes > Cilium and associated proteins
Cilium and associated proteins > Primary cilia and associated proteins > Other primary cilia associated proteins

The ortholog described above: regulator of G-protein signaling 9-binding protein
KEGG ortholog K25405
Symbol: RGS9BP

[Genes in model organisms]
Homo sapiens (human): RGS9BP
Mus musculus (house mouse): Rgs9bp
Rattus norvegicus (rat): Rgs9bp
Danio rerio (zebrafish): zgc:109913, si:ch73-167i17.6, rgs9bp

[References]
Hu G and Wensel TG. R9AP, a membrane anchor for the photoreceptor GTPase accelerating protein, RGS9-1. Proc Natl Acad Sci U S A 99:9755-60 (2002) doi:10.1073/pnas.152094799
